# Atp8b3 (Phospholipid-transporting ATPase IK, Q6UQ17), Mus musculus

Lipid metabolism enzyme curated in SwissLipids (SLP:000000353). Curated reactions: 1.

1. H2O + ATP + 1,2-diacyl-sn-glycero-3-phospho-L-serine => ADP + 1,2-diacyl-sn-glycero-3-phospho-L-serine + H+ + phosphate (RHEA:38568)